Left side:
- (5Z,8Z,11Z,14Z)-eicosatetraenoate [arachidonate]: CHEBI:32395; formula C20H31O2, charge -1; SMILES CCCCC/C=C\C/C=C\C/C=C\C/C=C\CCCC(=O)[O-]
- 2 x O2 [dioxygen]: CHEBI:15379; formula O2, charge 0; SMILES O=O
Right side:
- (14R,15S)-dihydroperoxy-(5Z,8Z,10E,12E)-eicosatetraenoate [14(R),15(S)-DiHPETE(1−)]: CHEBI:133900; formula C20H31O6, charge -1; SMILES CCCCC[C@H](OO)[C@@H](/C=C/C=C/C=C\C/C=C\CCCC(=O)[O-])OO
Reaction SMILES (left to right): CCCCC/C=C\C/C=C\C/C=C\C/C=C\CCCC(=O)[O-].O=O.O=O>>CCCCC[C@H](OO)[C@@H](/C=C/C=C/C=C\C/C=C\CCCC(=O)[O-])OO
Status: approved, chemically balanced.

Enzymes curated in Swiss-Prot (7 proteins, 7 organisms):
- Homo sapiens (Human): ALOX15, Polyunsaturated fatty acid lipoxygenase ALOX15 (P16050; physiological direction left-to-right; experimental; PMID:8334154)
- Bos taurus (Bovine): ALOX15, Polyunsaturated fatty acid lipoxygenase ALOX15 (P27479; physiological direction left-to-right; by similarity)
- Mus musculus (Mouse): Alox15, Polyunsaturated fatty acid lipoxygenase ALOX15 (P39654; physiological direction left-to-right; by similarity)
- Oryctolagus cuniculus (Rabbit): ALOX15, Polyunsaturated fatty acid lipoxygenase ALOX15 (P12530; physiological direction left-to-right; by similarity)
- Pongo abelii (Sumatran orangutan) (Pongo pygmaeus abelii): ALOX15, Polyunsaturated fatty acid lipoxygenase ALOX15 (Q5RBE8; physiological direction left-to-right; by similarity)
- Rattus norvegicus (Rat): Alox15, Polyunsaturated fatty acid lipoxygenase ALOX15 (Q02759; physiological direction left-to-right; by similarity)
- Sus scrofa (Pig): ALOX15, Polyunsaturated fatty acid lipoxygenase ALOX15 (P16469; physiological direction left-to-right; by similarity)

Literature: PMID:8334154

These participants make up RHEA:50928: (5Z,8Z,11Z,14Z)-eicosatetraenoate + 2 O2 = (14R,15S)-dihydroperoxy-(5Z,8Z,10E,12E)-eicosatetraenoate
